Organism: Paraburkholderia xenovorans (strain LB400)

Sub-pathway: CoA from (R)-pantothenate
Step 1 of 5: Type III pantothenate kinase, gene coaX (Bxeno_A0235), UniProt Q146G6, EC 2.7.1.33
  (R)-pantothenate + ATP = (R)-4'-phosphopantothenate + ADP + H(+) [RHEA:16373]
  Cofactors: NH4(+), K(+)
  Location: Cytoplasm
  Evidence for the pathway: by sequence model
Step 4 of 5: Phosphopantetheine adenylyltransferase, gene coaD (Bxeno_A0324), UniProt Q145X7, EC 2.7.7.3
  (R)-4'-phosphopantetheine + ATP + H(+) = 3'-dephospho-CoA + diphosphate [RHEA:19801]
  Cofactors: Mg(2+)
  Location: Cytoplasm
  Function: Reversibly transfers an adenylyl group from ATP to 4'-phosphopantetheine, yielding dephospho-CoA (dPCoA) and pyrophosphate.
  Evidence for the pathway: by sequence model

Pathway: coenzyme A biosynthesis (cofactor biosynthesis) in Paraburkholderia xenovorans (strain LB400).
